Pathway: Calvin cycle
Organism: Staphylococcus epidermidis (strain ATCC 12228 / FDA PCI 1200)

Class: Carbohydrate biosynthesis

Member: Transketolase, gene tkt (SE_1025), UniProt Q8CPC7, EC 2.2.1.1
  D-sedoheptulose 7-phosphate + D-glyceraldehyde 3-phosphate = aldehydo-D-ribose 5-phosphate + D-xylulose 5-phosphate [RHEA:10508]
  Cofactors: Mg(2+), Ca(2+), Mn(2+), Co(2+), thiamine diphosphate
  Evidence for the pathway: curator inference
